# (4R,6R)-cis-Carveol
KEGG compound C11395

Properties
Formula: C10H16O
Exact mass: 152.1201
Mol weight: 152.23

Reactions
(4R,6R)-cis-Carveol <=> (-)-Carvone (R06374)

Pathways
Limonene and pinene degradation (map00903)

Classification
Lipids > PR  Prenol lipids > PR01 Isoprenoids > PR0102 C10 isoprenoids (monoterpenes) > PR010209 Menthane monoterpenoids
Phytochemical compounds > Terpenoids > Monoterpenoids (C10) > Cyclic monoterpenes

Cross-references
CAS: 2102-59-2
PubChem: 13569
LIPIDMAPS: LMPR0102090030
KNApSAcK: C00029971
NIKKAJI: J9.138C
